Multifunctional Non-Coding RNAs Mediate Latent Infection and Recurrence of Herpes Simplex Viruses
Multifunctional Non-Coding RNAs Mediate Latent Infection and Recurrence of Herpes Simplex Viruses. Ying Zhang, et al. Infect Drug Resist. 2021;14:5335-5349. PMC8684386, F3

Regulation of LAT expression and function of LAT. (A–C) highlight the pathways that promote the transcriptional expression of LATs. 1–5 shows the five functional mechanisms of LAT latency. 1. LAT miR-H2 can inhibit ICP0 protein so that viral DNA cannot be synthesized, causing the silencing of the lysed gene and HSV latency. LAT miRNA-H6 inhibit the expression of ICP4 and lysed genes. LAT miRNA blocks ICP0/ICP34.5 production and reduces viral DNA synthesis, which in turn inhibits the expression of the lysed gene and renders the virus latent. LAT miRNA can also achieve viral latency by targeting transformed growth factor (TGF)-β and SMAD3 in the TGF-β pathway to resist apoptosis. 2. LAT sRNA1 and sRNA2 can inhibit ICP0 mRNA expression by partial base complementation to maintain latency. LAT sRNA2 can also inhibit the expression of ICP4 and lysed genes to help establish and maintain virus latency. 3. LAT lncRNA can induce facultative heterochromatin to promote lytic gene silencing during latency. 4. LAT sncRNA collaborates with RIG-I to stimulate NF-kB dependent transcription for anti-apoptosis and latency. 5. LAT ORFs inhibit ICP4 and then down-regulates lysed genes to make the virus latent. At the same time, LAT ORFs inhibit caspase 8 or caspase 9 for anti-apoptosis and latency.

Text mining of the figure suggests these Homo sapiens genes: TAB2, TAB1, SMAD3, LAT, ATF3, SP1, GC, 108348016, 108348018, RIGI, LAP, CTCF
Text mining of the figure suggests these Mus musculus genes: Tab2, Tab1, te, Smad3, Ie, Lat, Atf3, Sp1, Gc, Rigi, Ctcf
